Pathway: menaquinone biosynthesis
Organism: Micrococcus luteus (Micrococcus lysodeikticus)

Class: Quinol/quinone metabolism

Sub-pathway: menaquinol from 1,4-dihydroxy-2-naphthoate
Step 2 of 2: Demethylmenaquinone methyltransferase, gene menG, UniProt O66128, EC 2.1.1.163
  a 2-demethylmenaquinol + S-adenosyl-L-methionine = a menaquinol + S-adenosyl-L-homocysteine + H(+) [RHEA:42640]
  Function: Methyltransferase required for the conversion of demethylmenaquinol (DMKH2) to menaquinol (MKH2).
  Evidence for the pathway: by sequence model
